MNXR193438: alpha-L-fucosidase

Reaction: D-galactose (MNXM1108176) + alpha-L-fucose (MNXM1364298) = alpha-L-Fucp-(1->6)-D-Galp (MNXM1118766) + H2O (WATER)
Mass and charge balanced.
Compounds:
- D-galactose (MNXM1108176; chebi:4139), C6H12O6, charge 0, SMILES OC[C@H]1OC(O)[C@H](O)[C@@H](O)[C@H]1O
- alpha-L-fucose (MNXM1364298; chebi:42548), C6H12O5, charge 0, SMILES C[C@@H]1O[C@@H](O)[C@@H](O)[C@H](O)[C@@H]1O
- alpha-L-Fucp-(1->6)-D-Galp (MNXM1118766; chebi:155116), C12H22O10, charge 0, SMILES C[C@@H]1O[C@@H](OC[C@H]2OC(O)[C@H](O)[C@@H](O)[C@H]2O)[C@@H](O)[C@H](O)[C@@H]1O
- H2O (WATER; mnx:WATER), H2O, charge 0, SMILES [H]O[H]
EC numbers: 3.2.1.51 (alpha-L-fucosidase)

The same reaction in each source database:
- MetaCyc RXN-21816: alpha-L-fucopyranosyl-(1->6)-D-galactopyranose + H2O => L-fucopyranose + D-galactopyranose
